STF2 (SGD:S000003240)
Organism: Saccharomyces cerevisiae S288C
Type: Gene Ontology causal activity model

Annotated activities:
- STF2 has no recorded molecular function [GO_REF:0000015]
- STF2 acts in cellular response to desiccation [PMID 22442684]
Other statements:
- STF2 (located in cytoplasm) [PMID 22442684]